Target: VARS2
Organism: Homo sapiens
Identifier: Q5ST30
Protein name: Valine--tRNA ligase, mitochondrial

Regulation collected from pathway and interaction resources:
- AR (Androgen receptor) regulates transcription of VARS2 [HTRIdb; PMID 20610535]
- QRICH1 (Transcriptional regulator QRICH1) induces transcription of VARS2 [SIGNOR; PMID 33384352]
- Transcription factors without a cited paper, each regulates transcription of VARS2: E2F4 [JASPAR, PAZAR, RegNetwork, TRED, DoRothEA confidence A]

Intercellular roles and location: intracellular